Curated chemical-gene interactions, Comparative Toxicogenomics Database
Organism: organism not stated

Interactions in context:
- [the compound co-treated with Dithiothreitol] inhibits the reaction [[S-Nitroso-N-Acetylpenicillamine results in increased abundance of Nitric Oxide] inhibits the reaction [TNF protein results in increased activity of CASP8 protein]] (PMID 10792026)
- the compound inhibits the reaction [[S-Nitroso-N-Acetylpenicillamine results in increased abundance of Nitric Oxide] inhibits the reaction [TNF protein results in increased activity of CASP8 protein]] (PMID 10792026)
- the compound inhibits the reaction [[manganese chloride co-treated with IFNG protein co-treated with TNF protein] results in increased abundance of Cyclic GMP] (PMID 18335517)
- the compound inhibits the reaction [Manganese promotes the reaction [[IFNG protein co-treated with TNF protein] results in increased chemical synthesis of Nitric Oxide]] (PMID 18335517)

Effects on cell and tissue processes:
- the compound inhibits the reaction [S-Nitroso-N-Acetylpenicillamine inhibits the reaction [TNF protein results in increased apoptotic DNA fragmentation]], in U937 Cells (PMID 10792026)
- the compound inhibits the reaction [S-Nitroso-N-Acetylpenicillamine inhibits the reaction [TNF protein results in increased apoptotic process]], in U937 Cells (PMID 10792026)
- the compound results in increased negative regulation of guanylate cyclase activity (PMID 32717242)

Compound: 1H-(1,2,4)oxadiazolo(4,3-a)quinoxalin-1-one (MeSH C095284)
